BioModels BIOMD0000000388: Arnold2011_Zhu2009_CalvinCycle

Organism: Viridiplantae
Publication: PMID 22001849
Annotated as: KEGG ko00710, GO:0019253

This model is from the article:
A quantitative comparison of Calvin–Benson cycle models
Anne Arnold, Zoran Nikoloski Trends in Plant Science 2011 Oct 14. 22001849 ,
Abstract:
The Calvin-Benson cycle (CBC) provides the precursors for biomass synthesis necessary for plant growth. The dynamic behavior and yield of the CBC depend on the environmental conditions and regulation of the cellular state. Accurate quantitative models hold the promise of identifying the key determinants of the tightly regulated CBC function and their effects on the responses in future climates. We provide an integrative analysis of the largest compendium of existing models for photosynthetic processes. Based on the proposed ranking, our framework facilitates the discovery of best-performing models with regard to metabolomics data and of candidates for metabolic engineering.
Note: Model of the Calvin cycle by Zhu et al. (2009, DOI:10.1016/j.nonrwa.2008.01.021 ).
The initial metabolite values are chosen from the data set of Zhu et al. (2007, DOI:10.1104/pp.107.103713 ).A detailed description of all modifications is given in the model described by Arnold and Nikoloski (2011, PMID:22001849 .

Compartments: chloroplast (size 1)

Species
- RuBP: initial 2; CHEBI:16710
- PGA: initial 2.4; CHEBI:17050
- DPGA: initial 0.0011; CHEBI:22902
- GAP: initial 0.02; CHEBI:17138
- Ru5P: initial 0.0501; CHEBI:17363
- ADP: initial 0.82; fixed; CHEBI:16761
- ATP: initial 0.68; fixed; CHEBI:15422
- Pi: initial 6.3477; fixed; CHEBI:43474

Reactions
1. RuBisCO: RuBP => 2 PGA
   rate = chloroplast * function_1(RuBP, Km, V)
   with Km = 1, V = 3.78
2. PGA kinase: PGA + ATP => ADP + DPGA
   rate = chloroplast * function_2(Vm, PGA, ATP, K1, K2)
   with Vm = 11.75, K1 = 0.24, K2 = 0.39
3. GAP dehydrogenase: DPGA => GAP + Pi
   rate = chloroplast * function_1(DPGA, Km, V)
   with Km = 0.5, V = 5.04
4. GAP to Ru5P: GAP => 0.6 Ru5P
   rate = chloroplast * function_1(GAP, Km, V)
   with Km = 0.84, V = 3.05
5. Ru5P kinase: Ru5P + ATP => RuBP + ADP
   rate = chloroplast * function_2(Vm, Ru5P, ATP, K1, K2)
   with Vm = 8, K1 = 0.15, K2 = 0.059
6. PGA to sink: PGA => (nothing)
   rate = chloroplast * function_1(PGA, Km, V)
   with Km = 0.75, V = 3
   changed velocity in accordance with the authors (Lei et al. (2011))
7. GAP to sink: GAP => (nothing)
   rate = chloroplast * function_1(GAP, Km, V)
   with Km = 5, V = 0.1

Rules and equations
- Pi = 15 - 2 * (RuBP + DPGA + ATP) - (PGA + GAP + Ru5P + ADP)

Functions
- function_1(substrate, Km, V) = V * substrate / (Km + substrate)
- function_2(Vm, s1, s2, K1, K2) = Vm * s1 * s2 / ((s1 + K1) * (s2 + K2))